E3 ubiquitin ligase: Rnf170 (ring finger protein 170)
Species: Mus musculus
Database: UbiBrowser, known E3 ligase substrates
Description: E3 family: RING

Substrates (1):
- Tlr3 (toll-like receptor 3): E3 ubiquitin ligase RNF170 inhibits innate immune responses by targeting and degrading TLR3 in murine cells; PMID 31076723
